protein-N(pi)-phosphohistidine--N-acetylmuramate phosphotransferase
Rhea reaction RHEA:33399

Enzyme classification: EC 2.7.1.192, protein-N(pi)-phosphohistidine--N-acetylmuramate phosphotransferase
Equation: N-acetyl-beta-D-muramate(out) + N(pros)-phospho-L-histidyl-[protein] = N-acetyl-beta-D-muramate 6-phosphate(in) + L-histidyl-[protein]
Participants:
- N-acetyl-beta-D-muramate [N-acetyl-β-muramate(1−)] (outside): CHEBI:64848; formula C11H18NO8, charge -1; SMILES CC(=O)N[C@@H]1[C@@H](O[C@H](C)C(=O)[O-])[C@H](O)[C@@H](CO)O[C@H]1O
- N(pros)-phospho-L-histidyl-[protein]: GENERIC:9746; reactive part N(pros)-phospho-L-histidine residue (CHEBI:64837)
- N-acetyl-beta-D-muramate 6-phosphate [N-acetyl-β-muramate 6-phosphate] (inside): CHEBI:58721; formula C11H17NO11P, charge -3; SMILES CC(=O)N[C@@H]1[C@@H](O[C@H](C)C(=O)[O-])[C@H](O)[C@@H](COP(=O)([O-])[O-])O[C@H]1O
- L-histidyl-[protein]: GENERIC:9745; reactive part L-histidine residue (CHEBI:29979)
Reaction SMILES (left to right): CC(=O)N[C@@H]1[C@@H](O[C@H](C)C(=O)[O-])[C@H](O)[C@@H](CO)O[C@H]1O.*N[C@@H](CC1=CN=CN1P(=O)([O-])[O-])C(*)=O>>CC(=O)N[C@@H]1[C@@H](O[C@H](C)C(=O)[O-])[C@H](O)[C@@H](COP(=O)([O-])[O-])O[C@H]1O.*N[C@@H](CC1=CNC=N1)C(*)=O
Status: approved, transport across a membrane, chemically balanced.
Cross-references: EcoCyc RXN0-17; MetaCyc RXN0-17; KEGG R08559

Enzymes curated in Swiss-Prot (14 proteins, 14 organisms):
- Escherichia coli (strain K12): murP, PTS system N-acetylmuramic acid-specific EIIBC component (P77272; experimental; PMID:15060041)
- Aliivibrio fischeri (strain ATCC 700601 / ES114) (Vibrio fischeri): murP, PTS system N-acetylmuramic acid-specific EIIBC component (Q5E5T6; by similarity)
- Escherichia coli (strain UTI89 / UPEC): murP, PTS system N-acetylmuramic acid-specific EIIBC component (Q1R8U3; by similarity)
- Escherichia coli O157:H7: murP, PTS system N-acetylmuramic acid-specific EIIBC component (Q8XBJ1; by similarity)
- Escherichia coli O6:H1 (strain CFT073 / ATCC 700928 / UPEC): murP, PTS system N-acetylmuramic acid-specific EIIBC component (Q8FFA9; by similarity)
- Pasteurella multocida (strain Pm70): murP, PTS system N-acetylmuramic acid-specific EIIBC component (Q9CKN5; by similarity)
- Photorhabdus laumondii subsp. laumondii (strain DSM 15139 / CIP 105565 / TT01) (Photorhabdus luminescens subsp. laumondii): murP, PTS system N-acetylmuramic acid-specific EIIBC component (Q7N9D9; by similarity)
- Shigella boydii serotype 4 (strain Sb227): murP, PTS system N-acetylmuramic acid-specific EIIBC component (Q31Y50; by similarity)
- Shigella dysenteriae serotype 1 (strain Sd197): murP, PTS system N-acetylmuramic acid-specific EIIBC component (Q32DC5; by similarity)
- Shigella flexneri: murP, PTS system N-acetylmuramic acid-specific EIIBC component (Q83QN3; by similarity)
- Vibrio cholerae serotype O1 (strain ATCC 39315 / El Tor Inaba N16961): murP, PTS system N-acetylmuramic acid-specific EIIBC component (Q9KVD9; by similarity)
- Vibrio parahaemolyticus serotype O3:K6 (strain RIMD 2210633): murP, PTS system N-acetylmuramic acid-specific EIIBC component (Q87FD5; by similarity)
- Vibrio vulnificus (strain CMCP6): murP, PTS system N-acetylmuramic acid-specific EIIBC component (Q8D4Z3; by similarity)
- Vibrio vulnificus (strain YJ016): murP, PTS system N-acetylmuramic acid-specific EIIBC component (Q7MBS2; by similarity)

Literature: PMID:15060041
